Caption: Strategy for metabolic cell selection for defects in the sialic acid pathway. The sialic acid pathway beginning with UDP-GlcNAc proceeds by the sequential action of (a,b) UDP-GlcNAc 2-epimerase/ManNAc 6-kinase; (c) sialic acid 9-phosphate synthase; (d) sialic acid 9-phosphatase; (e) CMP-sialic acid synthetase; (f) CMP-sialic acid Golgi transporter; and (g) sialyltransferase (several in human); to install a sialic acid on glycoconjugates destined for the cell surface. The substrate-based cell selection approach begins with (1) the interception of the pathway with ManLev, an unnatural analog of ManNAc. The pathway converts this unnatural substrate into glycan-bound SiaLev containing a selectable marker, the ketone (2). The ketone can be selectively labeled with biotin hydrazide and the cells stained with FITC-labeled avidin (3). Sorting of low-SiaLev cells (shown, or high-SiaLev cells, not shown) by flow cytometry (4) allows for the high-throughput selection of cells harboring rare metabolic mutations. After sorting, cells are allowed to recover and then the sorted cell population is analyzed for ketone expression (5). These five steps are repeated iteratively until the desired phenotypic endpoint of high- or low-SiaLev expression is obtained.
Paper: Characterizing glycosylation pathways. Kevin J Yarema, et al. Genome Biol. 2001;2(5):reviews0004.1-reviews0004.10. PMC138933, F5
Pathway figure: Strategy for metabolic cell selection for defects in the sialic acid pathway
